E2F3 (E2F transcription factor 3)
Homo sapiens, OmniPath curated transcription factor targets

Targets, with the resources that list them (18):
- AURKA (aurora kinase A): CollecTRI, DoRothEA, ExTRI, TFactS, TRRUST; PMID 18776222, 22894933
- BRCA1 (BRCA1 DNA repair associated): CollecTRI, DoRothEA, HTRI, HTRIdb; PMID 17106239
- CCNA2 (cyclin A2): CollecTRI, DoRothEA, TRRUST; PMID 16909110
- CCNB1 (cyclin B1): CollecTRI, DoRothEA, ExTRI, JASPAR, NTNU.Curated, TRRUST; PMID 15855772, 17098936
- CDC6 (cell division cycle 6): CollecTRI, DoRothEA, ExTRI, NTNU.Curated, TFactS, TRRUST; PMID 12411495, 18541154
- CDK1 (cyclin dependent kinase 1): CollecTRI, DoRothEA, ExTRI, NTNU.Curated, TRRUST; PMID 15510213, 16909110
- CDKN1A (cyclin dependent kinase inhibitor 1A): CollecTRI, DoRothEA, ExTRI, GEREDB, NTNU.Curated, TFactS, TRRUST; PMID 10030670, 15855772, 17008321, 17167174, 22894933
- CDKN2A (cyclin dependent kinase inhibitor 2A): CollecTRI, DoRothEA, DoRothEA-A, ExTRI, HOCOMOCO, HTRI, HTRIdb, TFactS; PMID 11883935, 15175242, 18663357, 19340300
- CUX1 (cut like homeobox 1): CollecTRI, DoRothEA, TRRUST; PMID 18347061
- E2F1 (E2F transcription factor 1): CollecTRI, DoRothEA, DoRothEA-A, ExTRI, HTRI, HTRIdb, TFactS; PMID 12063292, 14576826, 7958836
- MAP3K5 (mitogen-activated protein kinase kinase kinase 5): ARACNe-GTEx, CollecTRI, DoRothEA, DoRothEA-A, HTRI, HTRIdb, TFactS, TRRUST; PMID 16512785
- MAPK8 (mitogen-activated protein kinase 8): CollecTRI, DoRothEA, TRRUST; PMID 20800677
- MT1G (metallothionein 1G): CollecTRI, DoRothEA, HTRI, HTRIdb; PMID 15735762
- MYCN (MYCN proto-oncogene, bHLH transcription factor): CollecTRI, DoRothEA, DoRothEA-A, ExTRI, HTRI, HTRIdb, TFactS; PMID 12438307
- PLK1 (polo like kinase 1): CollecTRI, DoRothEA, TFactS, TRRUST; PMID 16909110, 18439978
- TFE3 (transcription factor binding to IGHM enhancer 3): CollecTRI, DoRothEA, TRRUST; PMID 12748276
- TP73 (tumor protein p73): CollecTRI, DoRothEA, DoRothEA-A, ExTRI, HTRI, HTRIdb, RegNetwork, TRED; PMID 15210709
- VEGFA (vascular endothelial growth factor A): CollecTRI, DoRothEA, TRRUST; PMID 21372519
